A compound

[Properties]
Formula: C12H16N2O
Exact mass: 204.1263
Mol weight: 204.27

[Reactions]
S-Adenosyl-L-methionine + N-Methylserotonin <=> S-Adenosyl-L-homocysteine + this compound (R08537, EC 2.1.1.49)

[Classification]
Phytochemical compounds > Alkaloids > Alkaloids derived from tryptophan and anthranilic acid > Indole alkaloids
Natural toxins > Venoms > Frog venoms > Others

The compound described above: Bufotenine
KEGG compound C08299
Also called: Bufotenin; N,N-Dimethylserotonin

[Cross-references]
CAS: 487-93-4
PubChem: 10497
ChEBI: 3210
KNApSAcK: C00001402
J-GLOBAL: J6.027E
